BRD8: pathway-derived functional interactions
Reactome functional interaction network. Organism: Homo sapiens.

BRD8 acts on [catalysis] H4C1.
BRD8 is acted on by [expression control] E2F4, STAT3.
BRD8 is functionally linked, without direction, to [same complex] ACTB, ACTL6A, DMAP1, EP400, EPC1, ING3, KAT5, MEAF6, MORF4L1, MORF4L2, MRGBP, RUVBL1, RUVBL2, TRRAP, VPS72, YEATS4.